Curated chemical-gene interactions, Comparative Toxicogenomics Database
Organism: Chlorocebus aethiops

The compound results in decreased phosphorylation of protein:
- DAB2 (PMID 12881709)

Compound: Roscovitine (MeSH D000077546)
